Organisms with evidence: Acidithiobacillus ferrooxidans
Source: MetaCyc
The source copy stores no step order; order and directions below are inferred from shared metabolites.

Reaction steps:
1. a reduced rusticyanin + an oxidized CycA1 cytochrome => a reduced CycA1 cytochrome + an oxidized rusticyanin
   enzyme: cytochrome CycA1 [Acidithiobacillus ferrooxidans], encoded by cycA1 (Q1JR98)
   follows step 2
2. Fe2+ [out] + an oxidized rusticyanin => Fe3+ [out] + a reduced rusticyanin (EC 1.16.9.1)
   enzyme: iron-rusticyanin reductase [Acidithiobacillus ferrooxidans], encoded by cyc2 (O33823); cofactors: heme c
   follows step 3
3. an oxidized Cyc1 cytochrome + a reduced rusticyanin => an oxidized rusticyanin + a reduced Cyc1 cytochrome
   enzyme: cytochrome Cyc1 [Acidithiobacillus ferrooxidans], encoded by cyc1 (P74917); located in periplasm (sensu Gram-negative Bacteria)
4. 4 H+ [out] + NAD+ + an ubiquinol <=> 5 H+ + NADH + a ubiquinone (EC 7.1.1.2)
   enzyme: proton-translocating NADH-quinone oxidoreductase [Synechococcus elongatus], encoded by cupS (Q8VPV6) + cupA (Q8VPV7) + ndhF3 (Q8VPV9) + ndhD3 (Q31LE7)
5. 2 oxidized CycA1 cytochrome [out] + an ubiquinol <=> 2 reduced CycA1 cytochrome [out] + a ubiquinone + 2 H+ (EC 7.1.1.8)
   enzyme: ubiquinol--cytochrome-c reductase [Acidithiobacillus ferrooxidans], encoded by petC1 (B7JAL5) + petB1 (B7JAL4) + petA1 (B7JAL3); cofactors: a [2Fe-2S] iron-sulfur cluster
6. 8 H+ + oxygen + 4 reduced c-type cytochrome [out] => 4 H+ [out] + 2 H2O + 4 oxidized c-type cytochrome [out] (EC 7.1.1.9)
   enzyme: cytochrome c oxidase, gene not recorded (protein aa3-type cytochrome oxidase γ subunit + aa3-type cytochrome oxidase β subunit + aa3-type cytochrome oxidase α subunit)
   enzyme: cytochrome oxidase [Bacillus subtilis], encoded by ctaC (BSU14890) + ctaD (BSU14900) + ctaE (BSU14910) + ctaF (BSU14920)
   enzyme: cytochrome c oxidase [Rhodobacter capsulatus], encoded by ccoP (RCAP_rcc01160)
   enzyme: cytochrome c oxidase [Saccharomyces cerevisiae], encoded by COX13 (YGL191W) + COX12 (YLR038C) + COX9 (YDL067C) + COX8 (YLR395C) + COX7 (YMR256C) + COX6 (YHR051W) + COX5A (YNL052W) + COX4 (YGL187C) + COX3 (Q0275) + COX2 (Q0250) + COX1 (Q0045)
   enzyme: cytochrome c oxidase [Homo sapiens], encoded by COXFA4 (O00483) + COX8A (P10176) + COX7C (P15954) + COX7B (P24311) + COX7A2 (P14406) + COX6C (P09669) + COX6B1 (P14854) + COX6A1 (P12074) + COX5B (P10606) + COX5A (P20674) + COX4I1 (P13073) + MT-CO3 (P00414) + MT-CO2 (P00403) + MT-CO1 (P00395)
   enzyme: cytochrome c oxidase [Arabidopsis thaliana], encoded by COX1 (AtMg01360) + COX2 (AtMg00160) + COX3 (AtMg00730) + COX5B-2 (At1g80230) + O22912 (At2g47380) + ELI1 (At4g37380)
   enzyme: cytochrome c oxidase [Thermus thermophilus], encoded by cbaB (TTHA1134) + cbaA (TTHA1135)

Genes (44): cycA1, cyc2, cyc1, cupS, cupA, ndhF3, ndhD3, petC1, petB1, petA1, ctaC, ctaD, ctaE, ctaF, ccoP, COX13, COX12, COX9, COX8, COX7, COX6, COX5A, COX4, COX3, COX2, COX1, COXFA4, COX8A, COX7C, COX7B, COX7A2, COX6C, COX6B1, COX6A1, COX5B, COX4I1, MT-CO3, MT-CO2, MT-CO1, COX5B-2, O22912, ELI1, cbaB, cbaA

Pathway name: Fe(II) oxidation

Identifier: PWY-6692
Synonyms: iron oxidation
Pathway class: Iron Metabolism
Expected taxonomic range: Bacteria
Key reactions: iron-rusticyanin reductase
References: PMID 8049223, 18632666

Summary:
Oxidation of ferrous iron (Fe(II)) by microbes is an important component of the iron geochemical cycle. In many environments iron is oxidized spontaneously and rapidly in the presence of oxygen. However, at low pH the chemical oxidation of iron is greatly reduced.

Acidithiobacillus ferrooxidans is an obligate chemolithotroph that lives at extremely low pH, and is the main bacterium used in the industrial extraction of copper and uranium from ores, using the microbial leaching technique. The sole energy-producing process that it uses for growth and cell maintenance involves oxidation of reduced sulfur compounds and/or Fe(II) under acidic conditions, using molecular oxygen as oxidant.

Fe(II) is oxidized by iron-rusticyanin reductase (encoded by cyc2), which transfers tthe electrons to the blue copper protein rusticyanin [PMID 8049223]. Cyc2 has a redox potential of 560 mV, the highest measured for a cytochrome c.

Rusticyanin (680 mV) functions as a split point in the pathway, as it can transfer the electrons to two different periplasmic diheme cytochromes c4: Cyc1 shuttles them to the inner-membrane located aa3-type cytochrome oxidase, while CycA1 shuttles the electrons to the similarly located cytochrome bc1. This phenomenon is known as electron bifurcation. In this manner the electrons that are derived from Fe(II) are directed towards one of two competing pathways.

The "downhill" pathway directs the electrons towards an aa3-type cytochrome oxidase ( EC 1.9.3.1) that uses the electrons to reduce oxygen to water. This reaction is coupled to pumping of protons from the cytoplasm to the acidic periplasm, maintaining a strong proton motive force. The proteins that are involved in the downhill pathway are encoded by genes present on a single operon, and form a large iron-oxidizing/O2-reducing supercomplex that spans the outer membrane, the periplasm, and the inner membrane [PMID 18632666].

The "uphill" pathway shuttles the electrons toward a cytochrome bc1 ( EC 1.10.2.2) that utilizes the proton motive force that exists between the acidic periplasm and the much more basic cytoplasm to drive the reduction of ubiquinone, forcing this pathway to operate in the reverse direction to that observed in most organisms. Ubiquinol transfers its electrons to an NADH-quinone oxidoreductase ( EC 1.6.5.3, NADH dehydrogenase complex), which also utilizes the proton motive force to reduce NAD(P)+ to NAD(P)H), required for biosynthesis and carbon fixation.
